A compound

[Properties]
  Formula: C17H17ClFNO4
  Exact mass: 353.083
  Mol weight: 353.7726

[Classification]
  Pesticides > Pesticides > Herbicides > Others

Name of this compound: Pentoxazone
KEGG compound C18592

[Cross-references]
  CAS: 110956-75-7
  PubChem: 124489266
  ChEBI: 81852
